RHEA:48984: Oxidoreductases; Acting on paired donors, with incorporation or reduction of molecular oxygen. The oxygen incorporated need not be derived from O2; With 2-oxoglutarate as one donor, and incorporation of one atom each of oxygen into both donors

Enzyme classification: EC 1.14.11.83, Oxidoreductases; Acting on paired donors, with incorporation or reduction of molecular oxygen. The oxygen incorporated need not be derived from O2; With 2-oxoglutarate as one donor, and incorporation of one atom each of oxygen into both donors
Equation: (2,4-dichlorophenoxy)acetate + 2-oxoglutarate + O2 = 2,4-dichlorophenol + glyoxylate + succinate + CO2
Left side:
- (2,4-dichlorophenoxy)acetate: CHEBI:19351; formula C8H5Cl2O3, charge -1; SMILES O=C([O-])COc1ccc(Cl)cc1Cl
- 2-oxoglutarate [2-oxoglutarate(2−)]: CHEBI:16810; formula C5H4O5, charge -2; SMILES O=C([O-])CCC(=O)C(=O)[O-]
- O2 [dioxygen]: CHEBI:15379; formula O2, charge 0; SMILES O=O
Right side:
- 2,4-dichlorophenol: CHEBI:16738; formula C6H4Cl2O, charge 0; SMILES Oc1ccc(Cl)cc1Cl
- glyoxylate: CHEBI:36655; formula C2HO3, charge -1; SMILES O=CC(=O)[O-]
- succinate [succinate(2−)]: CHEBI:30031; formula C4H4O4, charge -2; SMILES O=C([O-])CCC(=O)[O-]
- CO2 [carbon dioxide]: CHEBI:16526; formula CO2, charge 0; SMILES O=C=O
Reaction SMILES (left to right): O=C([O-])COC1=CC=C(Cl)C=C1Cl.O=C([O-])CCC(=O)C(=O)[O-].O=O>>OC1=CC=C(Cl)C=C1Cl.[H]C(=O)C(=O)[O-].O=C([O-])CCC(=O)[O-].O=C=O
Status: approved, chemically balanced.
Gene Ontology function: GO:0018602 2,4-dichlorophenoxyacetate alpha-ketoglutarate dioxygenase activity
Cross-references: MetaCyc RXN-9863; KEGG R05419

Enzymes curated in Swiss-Prot (2 proteins, 2 organisms):
- Burkholderia sp. (strain RASC): tfdA, Alpha-ketoglutarate-dependent 2,4-dichlorophenoxyacetate dioxygenase (Q45423)
- Cupriavidus pinatubonensis (strain JMP 134 / LMG 1197) (Cupriavidus necator (strain JMP 134)): tfdA, Alpha-ketoglutarate-dependent 2,4-dichlorophenoxyacetate dioxygenase (P10088)

Literature: PMID:8458850, PMID:3036764, PMID:10777523
